A lipid-related gene of Saccharomyces cerevisiae S288c (LIPID MAPS Proteome Database).

EC Number: 3.5.1.-
Function: Catalyzes the conversion of dihydroceramide and also phytoceramide to dihydrosphingosine or phytosphingosine. Prefers dihydroceramide. Very low reverse hydrolysis activity, catalyzing synthesis of dihydroceramide from fatty acid and dihydrosphingosine. Is not responsible for the breakdown of unsaturated ceramide. May play a role in heat stress response.
Similarity: Belongs to the alkaline ceramidase family. {ECO:0000305}.
Subcellular Location: Endoplasmic reticulum membrane; Multi-pass membrane protein. Golgi apparatus membrane; Multi-pass membrane protein.
KEGG pathways: Sphingolipid metabolism
Reactome pathways: Sphingolipid de novo biosynthesis; Sphingolipid metabolism
GO function: dihydroceramidase activity (IDA)
GO process: ceramide biosynthetic process (IGI); ceramide catabolic process (IMP)
GO component: endoplasmic reticulum (IDA); Golgi apparatus (IEA); integral component of membrane (IEA)
Domains: Ceramidase

This is YDC1, alkaline dihydroceramidase (Saccharomyces cerevisiae S288c).